A compound

Properties:
- Formula: C23H30N2O5
- Exact mass: 414.2155
- Mol weight: 414.49

Reactions:
- S-Adenosyl-L-methionine + 11-O-Demethyl-17-O-deacetylvindoline <=> S-Adenosyl-L-homocysteine + this compound (R03229, EC 2.1.1.94)
- Acetyl-CoA + this compound <=> CoA + Vindoline (R03230, EC 2.3.1.107)
- Desacetoxyvindoline + 2-Oxoglutarate + Oxygen <=> this compound + Succinate + CO2 (R05857, EC 1.14.11.20)

Pathways:
- Indole alkaloid biosynthesis (map00901)
- Metabolic pathways (map01100)
- Biosynthesis of secondary metabolites (map01110)

Modules:
- Vinblastine biosynthesis, geissoschizine => vinblastine (M00965)

Classification:
- Phytochemical compounds > Alkaloids > Alkaloids derived from tryptophan and anthranilic acid > Indole alkaloids

The compound described above: Deacetylvindoline
KEGG compound C01091
Also called: 17-O-Deacetylvindoline; Desacetylvindoline

Cross-references:
- PubChem: 4326
- ChEBI: 18362
- KNApSAcK: C00024529
- J-GLOBAL: J833.365C
